Organism: Escherichia coli K-12

Components:
1. rep (ATP-dependent DNA helicase Rep, UniProt P09980)
2. dnaG (DNA primase, UniProt P0ABS5), 3 copies
3. dnaB (Replicative DNA helicase DnaB, UniProt P0ACB0), 6 copies
4. dnaC (Replicative helicase loader DnaC, UniProt P0AEF0), 6 copies
5. priC (Replication restart protein PriC, UniProt P23862)

EC: 3.6.4.12, 2.7.7
Rhea reactions: RHEA:13065
Evidence: biological system reconstruction evidence based on inference from background scientific knowledge used in manual assertion (ECO:0005547)

Complex: Replication restart primosome complex, priC-rep variant
Complex Portal accession: CPX-5911

Required for the restart of replication at sites of premature termination of DNA replication which leaves collapsed/abandoned replication forks that would otherwise create double-strand DNA breaks (DSBs) on the next round of replication. Serves to reload the replicative helicase dnaB on sites far removed from the origin of replication in a DNA structure-dependent manner. On replication forks lacking nascent leading and lagging strands priC is sufficient to load dnaB from the DnaB-DnaC complex (CPX-1934) in the absence of any other restart proteins but appears to require the rep helicase to create single-stranded DNA on the lagging strand for restart pathway progression or to remove nascent lagging strand DNA to enable priC-mediated loading of dnaB. Recruitment of dnaG allows RNA primer synthesis from which the polymerase III holoenzyme can synthesize a nascent lagging strand.

Gene Ontology: replication fork processing (GO:0031297); DNA binding (GO:0003677); DNA helicase activity (GO:0003678); ATP binding (GO:0005524); ATPase activity (GO:0016887); DNA replication, synthesis of RNA primer (GO:0006269); primosome complex (GO:1990077); DNA replication (GO:0006260)